# Type I transmembrane C-type lectin receptor DCL-1 (gene CD302, UniProt A8WH74, BMDBP02053)

Organism: Bos taurus
Type: enzyme
General function: Involved in receptor activity

## Associated metabolites
Sucrose